In normal tissue repair NF2 activates the Hippo pathway, an essential regulator of cell proliferation
Hippo/YAP pathway for targeted therapy. Emanuela Felley-Bosco, et al. Transl Lung Cancer Res. 2014 Apr;3(2):75-83. PMC4367659, Figure 1

In normal tissue repair NF2 activates the Hippo pathway, an essential regulator of cell proliferation. Key components of the Hippo pathway include two kinases: Mst and Lats. The sequential activation of these kinases leads to phosphorylation of the transcription factor YAP. When Hippo signaling is attenuated, e.g., in NF2-deficient cancer cells, YAP phosphorylation is reduced, resulting in its nuclear localization and regulation of target genes such as CTGF, Cyr61, AXL and survivin. Survivin is also controlled by nuclear NF2.
